Pathway figure: Purine and amino acid metabolic pathways are linked to carbon metabolism
Paper: Evolutionary principles of modular gene regulation in yeasts. Dawn A Thompson, et al. eLife. 2013;2:e00603. PMC3687341, F8

Caption: (A) Shown are the set of metabolic reactions in S. cerevisise associating purine biosynthesis and salvage and amino acid metabolism with carbon metabolism, and two key transcriptional regulators (left). Mitochondrial genes link respiration to purine metabolism. Glycolysis is linked to purine salvage by the metabolic intermediate 3-P-glycerate. De novo purine metabolism is linked to the pentose shunt through ribulose-5-phosphate. The genes in red are induced post-shift in S. cerevisiae and other post-WGD species, but their orthologs are repressed in pre-WGD species. Both Schizosaccharomyces species have three copies of ZWF1 (purple) that are strongly induced. (B) Shown are the major carbon pathways involved in the fermentation or respiration of glucose and their interconnectivity. Both WGD and other duplicate genes in each pathway are indicated. The genes in red are induced post-shift in S. cerevisiae and most of the other post-WGD species while those in green are repressed similar to their pre-duplication orthologs. Differences in trans regulators may further contribute to the reassignment of their targets between modules. While many of the regulators of glucose repression in S. cerevisiae are present across the phylogeny (), the regulation of some has changed at the WGD and at the ancestor of the Schizosaccharomyces, consistent with the reassignment of their targets. For example, the glucose repressing MIG genes and the TUP1-CYC8 complex are strongly repressed following glucose depletion in most post-WGD species, whereas some respiration activators are strongly induced (CAT8 and HAP2,4,5 and SIP2 post-WGD, HAP2, MOT3, and SIP2 in S. pombe, data not shown). We observed no such changes in the expression of known regulators of amino acid and purine metabolism (data not shown). In some cases, duplication of key regulators followed by reassignment to a new module may have further contributed to new regulatory functions. For example, TPK1 and TPK3 are two WGD-derived paralogs encoding catalytic subunits of PKA, a major regulator of carbohydrate metabolism and stress responses (). TPK1 in strongly induced in the sensu stricto species, as is the single TPK gene in the Schizosaccharomyces. TPK3 is repressed in those species, conserving the expression pattern of its ortholog in all the respiratory pre-duplication species (data not shown).DOI: http://dx.doi.org/10.7554/eLife.00603.017
